Pi4k2a, phosphatidylinositol 4-kinase type 2 alpha (Rattus norvegicus)

Lipid-related gene in the LIPID MAPS Proteome Database (LMP012863). Gene ID 114554. UniProt Q99M64.

Synonyms: Pi4KII;
Alternate names: phosphatidylinositol 4-kinase type 2-alpha; null; phosphatidylinositol 4-kinase type II; phosphatidylinositol 4-kinase type II-alpha; 55 kDa type II phosphatidylinositol 4-kinase;
Map Location: 1q54
EC Number: 2.7.1.67
Summary: catalyzes the conversion of PtdIns to PtdIns 4-phosphate [RGD, Feb 2006]
Biophysicochemical Properties: Kinetic parameters: KM=88 uM for ATP; KM=45 uM for PtdIns;
Catalytic Activity: ATP + 1-phosphatidyl-1D-myo-inositol = ADP + 1-phosphatidyl-1D-myo-inositol 4-phosphate.
Function: Together with PI4K2B and the type III PI4Ks (PIK4CA and PIK4CB) it contributes to the overall PI4-kinase activity of the cell. The phosphorylation of phosphatidylinositol (PI) to PI4P is the first committed step in the generation of phosphatidylinositol 4,5-bisphosphate (PIP2), a precursor of the second messenger inositol 1,4,5-trisphosphate (InsP3). Contributes to the production of InsP3 in stimulated cells. This lipid kinase is the major phosphatidylinositol 4-phosphate (PI4P) producer in the Golgi apparatus, it generates more than 50% of this molecule which is essential for the identity of the organelle, protein sorting and membrane trafficking
Ptm: Palmitoylated by ZDHHC3 and ZDHHC7 in the CCPCC motif. Palmitoylation is cholesterol-dependent, and required for TGN localization (By similarity)
Similarity: Belongs to the PI3/PI4-kinase family. Type II PI4K subfamily
Similarity: Contains 1 PI3K/PI4K domain
Subcellular Location: Cytoplasm . Golgi apparatus, trans-Golgi network membrane ; Lipid-anchor {ECO:0000250}. Membrane raft . Cell projection, dendrite . Cell junction, synapse, presynaptic cell membrane . Cell junction, synapse, synaptosome {ECO:0000250}. Mitochondrion . Endosome . Cytoplasmic vesicle . Note=Found in subdomains of the plasma membrane termed non-caveolar membrane rafts. Localized in neuronal cell body. Transported from neuronal cell body to neuron projections in a BLOC-1- and AP-3-complexes-dependent manner (By similarity). Enriched in neurite tips and neuron projections in a BLOC-1- and AP-3-complexes-dependent manner
Subunit: Associates with the BLOC-1 and the AP-3 complexes; the BLOC-1 complex is required for optimal binding of PI4K2A to the AP-3 complex. Interacts with BLOC1S5 and DTNBP1 (By similarity). Interacts with FOS; this interaction may enhance phosphatidylinositol phosphorylation activity (By similarity)
KEGG pathways: Inositol phosphate metabolism; Inositol phosphate metabolism, PI=> PIP2 => Ins(1,4,5)P3 => Ins(1,3,4,5)P4; Metabolic pathways; Phosphatidylinositol signaling system
Reactome pathways: Metabolism; Metabolism of lipids and lipoproteins; PI Metabolism; Phospholipid metabolism; Synthesis of PIPs at the Golgi membrane; Synthesis of PIPs at the early endosome membrane; Synthesis of PIPs at the plasma membrane
GO function: 1-phosphatidylinositol 4-kinase activity (IDA); AP-3 adaptor complex binding (ISS); ATP binding (IEA); protein complex binding (IDA)
GO process: basophil degranulation (IMP); phosphatidylinositol biosynthetic process (IEA); phosphatidylinositol phosphorylation (IDA)
GO component: BLOC-1 complex (IEA); Golgi apparatus (IEA); cell junction (IEA); cytoplasmic vesicle (IDA); dendrite (ISS); early endosome membrane (IDA); endosome (IDA); exocytic vesicle (IDA); growing cell tip (IDA); host cell presynaptic membrane (ISS); integral component of plasma membrane (IEA); intracellular membrane-bounded organelle (IDA); lysosomal membrane (IEA); membrane raft (IDA); mitochondrion (ISS); neuron projection (IDA); neuronal cell body (IDA); perikaryon (IDA); plasma membrane (IDA); presynaptic membrane (ISS); protein complex (IDA); synaptic vesicle membrane (IDA)
Domains: Phosphatidylinositol 3-/4-kinase, catalytic domain